Fenitrothion
Chironomus tentans, Comparative Toxicogenomics Database, MeSH D005278

Fenitrothion results in decreased expression of mRNA:
- HBA, HBB, HSC70, HSP70 (PMID 16624371)
